Organism: Saccharomyces cerevisiae S288C
Source: YHTP2008, clusters from affinity purification and mass spectrometry

Subunits:
1. SEC16
2. SEC23
3. SEC24
4. SFB2
5. SFB3

Related known complex: COPII vesicle coat

Complex: High-throughput cluster 81